Identification of the Early Steps in Herbicidin Biosynthesis Reveals an Atypical Mechanism of C-Glycosylation
Identification of the Early Steps in Herbicidin Biosynthesis Reveals an Atypical Mechanism of C-Glycosylation. Zhang Chen, et al. J Am Chem Soc. ;144(34):15653-15661. PMC9462585, F7

Proposed biosynthetic pathway for aueronuclemycin (2).
